Curated chemical-gene interactions, Comparative Toxicogenomics Database
Organism: Mus musculus

Interactions in context:
- the compound binds to and results in decreased activity of P2RY12 protein (PMID 17681285)

Compound: Prasugrel Hydrochloride (MeSH D000068799)
